Pathway figure: Retrograde signaling during photooxidative stress in chloroplasts
Paper: Photo-Oxidative Stress during Leaf, Flower and Fruit Development. Paula Muñoz, et al. Plant Physiol. 2018 Feb;176(2):1004-1014. PMC5813531, Figure 3
Possible Homo sapiens genes, matched automatically to the figure's text: MAPK3, MAPK6, PC

Caption: Retrograde signaling during photooxidative stress in chloroplasts. 1O2 along with H2O2 have been described as signaling molecules able to modulate gene expression. EXECUTER1 (EX1) located at the grana margins has been reported to mediate responses to 1O2 production, as well as OXIDATIVE SIGNAL INDUCIBLE1 (OXI1), which mediates 1O2response in an EX1-independent pathway, possibly through oxylipins. Moreover, oxidation products such as β-cyclocitral also are essential to mediate 1O2signaling. In contrast, H2O2 is a more stable form of ROS and direct modulation of gene expression could be possible, although this molecule also activates retrograde downstream signaling through mitogen-activated protein kinases (MAPK3/6) interacting with OXI1, protein kinase Pto-interacting1 (PTI1), and PTI4. Continuous lines show pathways and interactions already described in the literature, while discontinuous lines are unknown pathways. Cyt b6f, Cytochrome b6f complex; Fd, ferrodoxin; MBS, METHYLENE BLUE SENSITIVITY; PC, plastocyanin; PQ pool, plastoquinone pool.
